HU_35S-MIF1-SEEDLING_ABA_DIFF
Arabidopsis thaliana, PlantGSEA

Significant expression alteration -ABA-related genes  in the 35S::MIF1 seedlings (Table 2 PubmedID:16412086)

Phytohormones play crucial roles in regulating many aspects of plant development. Although much has been learned about the effects of individual hormones, cross-talk between and integration of different hormonal signals are still not well understood. We present a study of MINI ZINC FINGER 1 (MIF1), a putative zinc finger protein from Arabidopsis, and suggest that it may be involved in integrating signals from NA hormones. MIF1 homologs are highly conserved among seed plants, each characterized by a very short sequence containing a central putative zinc finger domain. Constitutive overexpression of MIF1 caused dramatic developmental defects, including dwarfism, reduced apical dominance, extreme longevity, dark-green leaves, altered flower morphology, poor fertility, reduced hypocotyl length, spoon-like cotyledons, reduced root growth, and ectopic root hairs on hypocotyls and cotyledons. In addition, 35S::MIF1 seedlings underwent constitutive photomorphogenesis in the dark, with root growth similar to that in the light. Furthermore, 35S::MIF1 seedlings were demonstrated to be non-responsive to gibberellin (GA) for cell elongation, hypersensitive to the GA synthesis inhibitor paclobutrazol (PAC) and abscisic acid (ABA), and hyposensitive to auxin, brassinosteroid and cytokinin, but normally responsive to ethylene. The de-etiolation defect could not be rescued by the hormones tested. Consistent with these observations, genome-scale expression profiling revealed that 35S::MIF1 seedlings exhibited decreased expression of genes involved in GA, auxin and brassinosteroid signaling as well as cell elongation/expansion, and increased expression of ABA-responsive genes. We propose that MIF1, or the protein(s) with which MIF1 interacts, is involved in mediating the control of plant development by NA hormones

Authors: Liming Lai and Xijin Ge
Collection: Literature

Genes (40):
- ABI3 (AP2/B3-like transcriptional factor family protein)
- ABI4 (Integrase-type DNA-binding superfamily protein)
- AT1G03890 (RmlC-like cupins superfamily protein)
- AT1G04560 (AWPM-19-like family protein)
- AT1G23130 (Polyketide cyclase/dehydrase and lipid transport superfamily protein)
- AT2G23110 (Late embryogenesis abundant protein, group 6)
- AT2G25890 (Oleosin family protein)
- AT2G28490 (RmlC-like cupins superfamily protein)
- AT3G01570 (Oleosin family protein)
- AT3G02480 (Late embryogenesis abundant protein (LEA) family protein)
- AT3G15670 (Late embryogenesis abundant protein (LEA) family protein)
- AT3G17520 (Late embryogenesis abundant protein (LEA) family protein)
- AT3G19430 (late embryogenesis abundant protein-related / LEA protein-like protein)
- AT3G53040 (late embryogenesis abundant protein, putative / LEA protein)
- AT4G36700 (RmlC-like cupins superfamily protein)
- AT5G44310 (Late embryogenesis abundant protein (LEA) family protein)
- AT5G54370 (Late embryogenesis abundant (LEA) protein-like protein)
- AT5G60520 (Late embryogenesis abundant (LEA) protein-like protein)
- AT5G60530 (late embryogenesis abundant protein-related / LEA protein-like protein)
- AtLEA4-1 (Late embryogenesis abundant protein, group 1 protein)
- ATS1
- ATS3 (embryo-specific protein 3)
- CRA1 (RmlC-like cupins superfamily protein)
- CRU2 (cruciferin 2)
- CRU3 (cruciferin 3)
- EM1 (Stress induced protein)
- GEA6 (Stress induced protein)
- GRP19 (glycine-rich protein 19)
- HVA22B (HVA22 homologue B)
- LEA18 (Late embryogenesis abundant protein, group 1 protein)
- LEA7 (Late embryogenesis abundant protein (LEA) family protein)
- OLEO1 (oleosin 1)
- OLEO2 (oleosin 2)
- OLEO4 (oleosin 4)
- PAP85 (cupin family protein)
- SESA1 (seed storage albumin 1)
- SESA2 (seed storage albumin 2)
- SESA3 (seed storage albumin 3)
- SESA4 (seed storage albumin 4)
- SESA5 (seed storage albumin 5)
